Organism: Homo sapiens (Human)

Member: Alpha-1,3-mannosyl-glycoprotein 4-beta-N-acetylglucosaminyltransferase B, gene MGAT4B, UniProt Q9UQ53, EC 2.4.1.145
  an N(4)-{beta-D-GlcNAc-(1->2)-alpha-D-Man-(1->3)-[alpha-D-Man-(1->6)]-beta-D-Man-(1->4)-beta-D-GlcNAc-(1->4)-beta-D-GlcNAc}-L-asparaginyl-[protein] + UDP-N-acetyl-alpha-D-glucosamine => an N(4)-{beta-D-GlcNAc-(1->2)-[beta-D-GlcNAc-(1->4)]-alpha-D-Man-(1->3)-[alpha-D-Man-(1->6)]-beta-D-Man-(1->4)-beta-D-GlcNAc-(1->4)-beta-D-GlcNAc}-L-asparaginyl-[protein] + UDP + H(+) [RHEA:69615] PMID:17006639
  N(4)-{beta-D-GlcNAc-(1->2)-alpha-D-Man-(1->3)-[beta-D-GlcNAc-(1->2)-alpha-D-Man-(1->6)]-beta-D-Man-(1->4)-beta-D-GlcNAc-(1->4)-beta-D-GlcNAc}-L-asparaginyl-[protein] + UDP-N-acetyl-alpha-D-glucosamine => N(4)-{beta-D-GlcNAc-(1->2)-[beta-D-GlcNAc-(1->4)]-alpha-D-Man-(1->3)-[beta-D-GlcNAc-(1->2)-alpha-D-Man-(1->6)]-beta-D-Man-(1->4)-beta-D-GlcNAc-(1->4)-beta-D-GlcNAc}-L-asparaginyl-[protein] + UDP + H(+) [RHEA:16057] PMID:10372966, PMID:17006639
  an N(4)-{beta-D-GlcNAc-(1->2)-alpha-D-Man-(1->3)-[beta-D-GlcNAc-(1->2)-[beta-D-GlcNAc-(1->6)]-alpha-D-Man-(1->6)]-beta-D-Man-(1->4)-beta-D-GlcNAc-(1->4)-beta-D-GlcNAc}-L-asparaginyl-[protein] + UDP-N-acetyl-alpha-D-glucosamine => an N(4)-{beta-D-GlcNAc-(1->2)-[beta-D-GlcNAc-(1->4)]-alpha-D-Man-(1->3)-[beta-D-GlcNAc-(1->2)-[beta-D-GlcNAc-(1->6)]-alpha-D-Man-(1->6)]-beta-D-Man-(1->4)-beta-D-GlcNAc-(1->4)-beta-D-GlcNAc}-L-asparaginyl-[protein] + UDP + H(+) [RHEA:69619] PMID:17006639
  an N(4)-{beta-D-GlcNAc-(1->2)-alpha-D-Man-(1->3)-[beta-D-GlcNAc-(1->2)-alpha-D-Man-(1->6)]-beta-D-Man-(1->4)-beta-D-GlcNAc-(1->4)-[alpha-L-Fuc-(1->6)]-beta-D-GlcNAc}-L-asparaginyl-[protein] + UDP-N-acetyl-alpha-D-glucosamine => N(4)-{beta-D-GlcNAc-(1->2)-[beta-D-GlcNAc-(1->4)]-alpha-D-Man-(1->3)-[beta-D-GlcNAc-(1->2)-alpha-D-Man-(1->6)]-beta-D-Man-(1->4)-beta-D-GlcNAc-(1->4)-[alpha-L-Fuc-(1->6)]-beta-D-GlcNAc}-asparaginyl-[protein] + UDP + H(+) [RHEA:69623] PMID:17006639
  an N(4)-{beta-D-GlcNAc-(1->2)-alpha-D-Man-(1->3)-[beta-D-Gal-(1->4)-beta-D-GlcNAc-(1->2)-alpha-D-Man-(1->6)]-beta-D-Man-(1->4)-beta-D-GlcNAc-(1->4)-beta-D-GlcNAc}-L-asparaginyl-[protein] + UDP-N-acetyl-alpha-D-glucosamine => an N(4)-{beta-D-GlcNAc-(1->2)-[beta-D-GlcNAc-(1->4)]-alpha-D-Man-(1->3)-[beta-D-Gal-(1->4)-beta-D-GlcNAc-(1->2)-alpha-D-Man-(1->6)]-beta-D-Man-(1->4)-beta-D-GlcNAc-(1->4)-beta-D-GlcNAc}-L-asparaginyl-[protein] + UDP + H(+) [RHEA:69627] PMID:17006639
  N(4)-{beta-D-GlcNAc-(1->2)-alpha-D-Man-(1->3)-[alpha-D-Man-(1->3)-{alpha-D-Man-(1->6)}-alpha-D-Man-(1->6)]-beta-D-Man-(1->4)-beta-D-GlcNAc-(1->4)-beta-D-GlcNAc}-asparaginyl-[protein] + UDP-N-acetyl-alpha-D-glucosamine => N(4)-{beta-D-GlcNAc-(1->2)-[beta-D-GlcNAc-(1->4)]-alpha-D-Man-(1->3)-[alpha-D-Man-(1->3)-{alpha-D-Man-(1->6)}-alpha-D-Man-(1->6)]-beta-D-Man-(1->4)-beta-D-GlcNAc-(1->4)-beta-D-GlcNAc}-asparaginyl-[protein] + UDP + H(+) [RHEA:69631] PMID:17006639
  N(4)-{beta-D-GlcNAc-(1->2)-alpha-D-Man-(1->3)-beta-D-Man-(1->4)-beta-D-GlcNAc-(1->4)-beta-D-GlcNAc}-asparaginyl-[protein] + UDP-N-acetyl-alpha-D-glucosamine => N(4)-{beta-D-GlcNAc-(1->2)-[beta-D-GlcNAc-(1->4)]-alpha-D-Man-(1->3)-beta-D-Man-(1->4)-beta-D-GlcNAc-(1->4)-beta-D-GlcNAc}-asparaginyl-[protein] + UDP + H(+) [RHEA:69635] PMID:17006639
  Cofactors: a divalent metal cation
  Location: Golgi apparatus membrane; Single-pass type II membrane protein
  Function: Glycosyltransferase that catalyzes the transfer of GlcNAc from UDP-GlcNAc to the GlcNAcbeta1-2Manalpha1-3 arm of the core structure of N-linked glycans through a beta1-4 linkage and participates in the production of tri- and tetra-antennary N-linked sugar chains (PubMed:10372966, PubMed:17006639). Prefers complex-type N-glycans over hybrid-types (PubMed:17006639). Has lower affinities for donors or acceptors than MGAT4A, suggesting that, under physiological conditions, it is not the main contributor in N-glycan biosynthesis (PubMed:17006639).
  Evidence for the pathway: experimental (PMID:17006639)
Member: Alpha-1,3-mannosyl-glycoprotein 4-beta-N-acetylglucosaminyltransferase C, gene MGAT4C, UniProt Q9UBM8, EC 2.4.1.145
  N(4)-{beta-D-GlcNAc-(1->2)-alpha-D-Man-(1->3)-[beta-D-GlcNAc-(1->2)-alpha-D-Man-(1->6)]-beta-D-Man-(1->4)-beta-D-GlcNAc-(1->4)-beta-D-GlcNAc}-L-asparaginyl-[protein] + UDP-N-acetyl-alpha-D-glucosamine = N(4)-{beta-D-GlcNAc-(1->2)-[beta-D-GlcNAc-(1->4)]-alpha-D-Man-(1->3)-[beta-D-GlcNAc-(1->2)-alpha-D-Man-(1->6)]-beta-D-Man-(1->4)-beta-D-GlcNAc-(1->4)-beta-D-GlcNAc}-L-asparaginyl-[protein] + UDP + H(+) [RHEA:16057]
  Cofactors: a divalent metal cation
  Location: Golgi apparatus membrane; Single-pass type II membrane protein
  Function: Glycosyltransferase that participates in the transfer of N-acetylglucosamine (GlcNAc) to the core mannose residues of N-linked glycans. Catalyzes the formation of the GlcNAcbeta1-4 branch on the GlcNAcbeta1-2Manalpha1-3 arm of the core structure of N-linked glycans. Essential for the production of tri- and tetra-antennary N-linked sugar chains (By similarity). Does not catalyze the transfer of GlcNAc to the Manalpha1-6 arm to form GlcNAcBeta1-4Manalpha1-6 linkage ('GnT-VI' activity).
Member: Alpha-1,6-mannosylglycoprotein 6-beta-N-acetylglucosaminyltransferase A, gene MGAT5, UniProt Q09328, EC 2.4.1.155
  N(4)-{beta-D-GlcNAc-(1->2)-[beta-D-GlcNAc-(1->4)]-alpha-D-Man-(1->3)-[beta-D-GlcNAc-(1->2)-alpha-D-Man-(1->6)]-beta-D-Man-(1->4)-beta-D-GlcNAc-(1->4)-beta-D-GlcNAc}-L-asparaginyl-[protein] + UDP-N-acetyl-alpha-D-glucosamine = N(4)-{beta-D-GlcNAc-(1->2)-[beta-D-GlcNAc-(1->4)]-alpha-D-Man-(1->3)-[beta-D-GlcNAc-(1->2)-[beta-D-GlcNAc-(1->6)]-alpha-D-Man-(1->6)]-beta-D-Man-(1->4)-beta-D-GlcNAc-(1->4)-beta-D-GlcNAc}-L-asparaginyl-[protein] + UDP + H(+) [RHEA:16921] PMID:10395745, PMID:17142794, PMID:30140003
  Regulation: Activity is increased by Mn(2+) and Mg(2+).
  Location: Golgi apparatus membrane; Single-pass type II membrane protein. [Secreted alpha-1,6-mannosylglycoprotein 6-beta-N-acetylglucosaminyltransferase A]: Secreted
  Evidence for the pathway: experimental (PMID:10395745, PMID:17142794, PMID:30140003)
Member: Alpha-1,6-mannosylglycoprotein 6-beta-N-acetylglucosaminyltransferase B, gene MGAT5B, UniProt Q3V5L5, EC 2.4.1.-, 2.4.1.155
  N(4)-{beta-D-GlcNAc-(1->2)-[beta-D-GlcNAc-(1->4)]-alpha-D-Man-(1->3)-[beta-D-GlcNAc-(1->2)-alpha-D-Man-(1->6)]-beta-D-Man-(1->4)-beta-D-GlcNAc-(1->4)-beta-D-GlcNAc}-L-asparaginyl-[protein] + UDP-N-acetyl-alpha-D-glucosamine = N(4)-{beta-D-GlcNAc-(1->2)-[beta-D-GlcNAc-(1->4)]-alpha-D-Man-(1->3)-[beta-D-GlcNAc-(1->2)-[beta-D-GlcNAc-(1->6)]-alpha-D-Man-(1->6)]-beta-D-Man-(1->4)-beta-D-GlcNAc-(1->4)-beta-D-GlcNAc}-L-asparaginyl-[protein] + UDP + H(+) [RHEA:16921] PMID:12941944, PMID:14623122, PMID:19846580
  3-O-[N-acetyl-beta-D-glucosaminyl-(1->2)-alpha-D-mannosyl]-L-seryl-[protein] + UDP-N-acetyl-alpha-D-glucosamine = O(3)-{N-acetyl-beta-D-glucosaminyl-(1->2)-[N-acetyl-beta-D-glucosaminyl-(1->6)]-alpha-D-mannosyl}-L-seryl-[protein] + UDP + H(+) [RHEA:56252] PMID:12941944, PMID:14617637, PMID:14623122
  3-O-[N-acetyl-beta-D-glucosaminyl-(1->2)-alpha-D-mannosyl]-L-threonyl-[protein] + UDP-N-acetyl-alpha-D-glucosamine = O(3)-{N-acetyl-beta-D-glucosaminyl-(1->2)-[N-acetyl-beta-D-glucosaminyl-(1->6)]-alpha-D-mannosyl}-L-threonyl-[protein] + UDP + H(+) [RHEA:56256] PMID:12941944, PMID:14617637, PMID:14623122, PMID:19846580
  Cofactors: Mn(2+)
  Location: Golgi apparatus membrane; Single-pass type II membrane protein
  Function: Glycosyltransferase that acts on alpha-linked mannose of N-glycans and O-mannosyl glycans. Catalyzes the transfer of N-acetylglucosamine (GlcNAc) to the beta 1-6 linkage of the mannose residue of GlcNAc-beta1,2-Man-alpha on both the alpha1,3- and alpha1,6-linked mannose arms in the core structure of N-glycan. Also acts on the GlcNAc-beta1,2-Man-alpha1-Ser/Thr moiety, forming a 2,6-branched structure in brain O-mannosyl glycan. Plays an active role in modulating integrin and laminin-dependent adhesion and migration of neuronal cells via its activity in the O-mannosyl glycan pathway.
  Evidence for the pathway: experimental (PMID:12941944, PMID:14617637, PMID:14623122, PMID:19846580)
Member: N-acetylglucosamine-1-phosphodiester alpha-N-acetylglucosaminidase, gene NAGPA, UniProt Q9UK23, EC 3.1.4.45
  N(4)-[6-(N-acetyl-alpha-D-glucosaminyl-1-phospho)-alpha-D-mannosyl-(1->2)-alpha-D-mannosyl-(glycan)]-L-asparaginyl-[protein] + H2O = N(4)-[6-phospho-alpha-D-mannosyl-(1->2)-alpha-D-mannosyl-(glycan)]-L-asparaginyl-[protein] + N-acetyl-D-glucosamine + H(+) [RHEA:24372]
  Location: Golgi apparatus, Golgi stack membrane; Single-pass type I membrane protein. Golgi apparatus, trans-Golgi network
  Function: Catalyzes the second step in the formation of the mannose 6-phosphate targeting signal on lysosomal enzyme oligosaccharides by removing GlcNAc residues from GlcNAc-alpha-P-mannose moieties, which are formed in the first step. Also hydrolyzes UDP-GlcNAc, a sugar donor for Golgi N-acetylglucosaminyltransferases.
Member: Dehydrodolichyl diphosphate synthase complex subunit NUS1, gene NUS1, UniProt Q96E22, EC 2.5.1.87
  n isopentenyl diphosphate + (2E,6E)-farnesyl diphosphate = a di-trans,poly-cis-polyprenyl diphosphate + n diphosphate [RHEA:53008] PMID:25066056, PMID:28842490, PMID:32817466
  Cofactors: Mg(2+)
  Regulation: Activated by phospholipids including cardiolipin, phosphatidylcholine, phosphatidylethanolamine, phosphatidylinositol and phosphatidylserine.
  Location: Endoplasmic reticulum membrane; Multi-pass membrane protein
  Evidence for the pathway: experimental (PMID:25066056, PMID:33077723)
Member: UDP-N-acetylglucosamine--peptide N-acetylglucosaminyltransferase 110 kDa subunit, gene OGT, UniProt O15294, EC 2.4.1.255
  L-seryl-[protein] + UDP-N-acetyl-alpha-D-glucosamine => 3-O-(N-acetyl-beta-D-glucosaminyl)-L-seryl-[protein] + UDP + H(+) [RHEA:48904] PMID:15361863, PMID:21240259, PMID:21285374, PMID:23103939, PMID:24563466, PMID:26237509, PMID:27713473, PMID:30699359, PMID:34074792, PMID:26369908, PMID:26678539
  L-threonyl-[protein] + UDP-N-acetyl-alpha-D-glucosamine => 3-O-(N-acetyl-beta-D-glucosaminyl)-L-threonyl-[protein] + UDP + H(+) [RHEA:48908] PMID:15361863, PMID:21240259, PMID:21285374, PMID:24563466, PMID:26237509, PMID:37541260, PMID:26678539, PMID:27713473
  L-seryl-[protein] + UDP-N-acetyl-alpha-D-glucosamine => 3-O-(N-acetyl-beta-D-glucosaminyl)-L-seryl-[protein] + UDP + H(+) [RHEA:48904] PMID:31527085
  L-threonyl-[protein] + UDP-N-acetyl-alpha-D-glucosamine => 3-O-(N-acetyl-beta-D-glucosaminyl)-L-threonyl-[protein] + UDP + H(+) [RHEA:48908] PMID:31527085
  Regulation: Subject to product inhibition by UDP.
  Location: Nucleus. Cytoplasm. [Isoform 2]: Mitochondrion. Membrane. [Isoform 3]: Cytoplasm. Nucleus. Cell membrane. Mitochondrion membrane. Cell projection. [Isoform 4]: Cytoplasm. Nucleus
  Evidence for the pathway: experimental (PMID:15361863, PMID:21240259, PMID:21285374, PMID:23103939, PMID:26678539, PMID:27713473, PMID:31527085, PMID:37541260)
Member: Dolichyl-diphosphooligosaccharide--protein glycosyltransferase subunit 4, gene OST4, UniProt P0C6T2
  Location: Endoplasmic reticulum. Endoplasmic reticulum membrane; Single-pass type III membrane protein
  Function: Subunit of the oligosaccharyl transferase (OST) complex that catalyzes the initial transfer of a defined glycan (Glc(3)Man(9)GlcNAc(2) in eukaryotes) from the lipid carrier dolichol-pyrophosphate to an asparagine residue within an Asn-Xaa-Ser/Thr consensus motif in nascent polypeptide chains, the first step in protein N-glycosylation (PubMed:31831667). N-glycosylation occurs cotranslationally and the complex associates with the Sec61 complex at the channel-forming translocon complex that mediates protein translocation across the endoplasmic reticulum (ER). All subunits are required for a maximal enzyme activity. Specifically involved in maintaining stability of STT3A-containing OST complexes.
  Evidence for the pathway: experimental (PMID:31831667)
Member: Oligosaccharyltransferase complex subunit OSTC, gene OSTC, UniProt Q9NRP0
  Location: Endoplasmic reticulum. Membrane; Multi-pass membrane protein
  Function: Subunit of STT3A-containing oligosaccharyl transferase (OST-A) complex that catalyzes the initial transfer of a defined glycan (Glc(3)Man(9)GlcNAc(2) in eukaryotes) from the lipid carrier dolichol-pyrophosphate to an asparagine residue within an Asn-Xaa-Ser/Thr consensus motif in nascent polypeptide chains, the first step in protein N-glycosylation (PubMed:28860277, PubMed:31831667, PubMed:39509507). N-glycosylation occurs cotranslationally and the complex associates with the Sec61 complex at the channel-forming translocon complex that mediates protein translocation across the endoplasmic reticulum (ER) (PubMed:28860277, PubMed:31831667, PubMed:39509507). Within the OST-A complex, acts as an adapter that anchors the OST-A complex to the Sec61 complex (PubMed:28860277). May be involved in N-glycosylation of APP (amyloid-beta precursor protein) (PubMed:21768116). Can modulate gamma-secretase cleavage of APP by enhancing endoprotelysis of PSEN1 (PubMed:21768116).
  Evidence for the pathway: experimental (PMID:28860277, PMID:31831667, PMID:39509507)
Member: GDP-fucose protein O-fucosyltransferase 1, gene POFUT1, UniProt Q9H488, EC 2.4.1.221
  L-seryl-[protein] + GDP-beta-L-fucose => 3-O-(alpha-L-fucosyl)-L-seryl-[protein] + GDP + H(+) [RHEA:63644] PMID:11524432
  L-threonyl-[protein] + GDP-beta-L-fucose => 3-O-(alpha-L-fucosyl)-L-threonyl-[protein] + GDP + H(+) [RHEA:70491] PMID:11524432
  Location: Endoplasmic reticulum
  Function: Catalyzes the reaction that attaches fucose through an O-glycosidic linkage to a conserved serine or threonine residue found in the consensus sequence C2-X(4,5)-[S/T]-C3 of EGF domains, where C2 and C3 are the second and third conserved cysteines. Specifically uses GDP-fucose as donor substrate and proper disulfide pairing of the substrate EGF domains is required for fucose transfer. Plays a crucial role in NOTCH signaling. Initial fucosylation of NOTCH by POFUT1 generates a substrate for FRINGE/RFNG, an acetylglucosaminyltransferase that can then extend the fucosylation on the NOTCH EGF repeats. This extended fucosylation is required for optimal ligand binding and canonical NOTCH signaling induced by DLL1 or JAGGED1. Fucosylates AGRN and determines its ability to cluster acetylcholine receptors (AChRs).
  Evidence for the pathway: experimental (PMID:11524432)
Member: GDP-fucose protein O-fucosyltransferase 2, gene POFUT2, UniProt Q9Y2G5, EC 2.4.1.221
  L-seryl-[protein] + GDP-beta-L-fucose => 3-O-(alpha-L-fucosyl)-L-seryl-[protein] + GDP + H(+) [RHEA:63644] PMID:16464858, PMID:22588082
  L-threonyl-[protein] + GDP-beta-L-fucose => 3-O-(alpha-L-fucosyl)-L-threonyl-[protein] + GDP + H(+) [RHEA:70491] PMID:16464858, PMID:22588082
  Regulation: Inhibited by EDTA and by Zn(2+).
  Location: Endoplasmic reticulum. Golgi apparatus
  Function: GDP-fucose protein O-fucosyltransferase involved in one of the two pathways responsible for protein O-linked fucosylation, a unique post-translational modification of cysteine-knotted proteins that regulates various biological functions. This pathway targets proteins with Thrombospondin type-1 (TSP1) repeats (TSR) in the endoplasmic reticulum. Catalyzes the reaction that attaches fucose through an O-glycosidic linkage to a conserved serine or threonine residue in the consensus sequence C1-X-X-S/T-C2 of thrombospondin type I repeats (TSRs) where C1 and C2 are the first and second cysteines of the repeat, respectively (PubMed:22588082). O-fucosylates members of several protein families including the ADAMTS, the thrombospondin (TSP) and spondin families (Probable) (PubMed:17395588). Required for the proper secretion of ADAMTS family members such as ADAMTSL1 and ADAMTS13 (PubMed:17395588, PubMed:17395589). The O-fucosylation of TSRs is also required for restricting epithelial to mesenchymal transition (EMT), maintaining the correct patterning of mesoderm and localization of the definite endoderm (By similarity).
  Evidence for the pathway: experimental (PMID:16464858, PMID:22588082)
Member: GDP-fucose protein O-fucosyltransferase 3, gene POFUT3, UniProt Q6P4F1, EC 2.4.1.221, 2.4.1.-
  L-threonyl-[protein] + GDP-beta-L-fucose => 3-O-(alpha-L-fucosyl)-L-threonyl-[protein] + GDP + H(+) [RHEA:70491] PMID:39775168
  L-seryl-[protein] + GDP-beta-L-fucose => 3-O-(alpha-L-fucosyl)-L-seryl-[protein] + GDP + H(+) [RHEA:63644] PMID:39775168
  Location: Endoplasmic reticulum membrane; Single-pass type II membrane protein. [Isoform 1]: Endoplasmic reticulum membrane; Single-pass type II membrane protein. Golgi apparatus membrane; Single-pass type II membrane protein. [Isoform 4]: Golgi apparatus. Lysosome. [Isoform 5]: Endoplasmic reticulum membrane; Single-pass type II membrane protein. Golgi apparatus membrane; Single-pass type II membrane protein
  Evidence for the pathway: experimental (PMID:19088067, PMID:39775168)
Member: GDP-fucose protein O-fucosyltransferase 4, gene POFUT4, UniProt Q495W5, EC 2.4.1.221, 2.4.1.-
  L-threonyl-[protein] + GDP-beta-L-fucose => 3-O-(alpha-L-fucosyl)-L-threonyl-[protein] + GDP + H(+) [RHEA:70491] PMID:39775168
  L-seryl-[protein] + GDP-beta-L-fucose => 3-O-(alpha-L-fucosyl)-L-seryl-[protein] + GDP + H(+) [RHEA:63644] PMID:39775168
  Location: Endoplasmic reticulum membrane; Single-pass type II membrane protein
  Function: Protein O-fucosyltransferase that specifically catalyzes O-fucosylation of serine or threonine residues in EMI domains of target proteins, such as MMRN1, MMRN2 and EMID1 (PubMed:39775168). Attaches fucose through an O-glycosidic linkage (PubMed:39775168). O-fucosylation of EMI domain-containing proteins may be required for facilitating protein folding and secretion (PubMed:39775168). Also shows minor alpha-(1,3)-fucosyltransferase activity toward activity toward biantennary N-glycan acceptors (PubMed:19088067). However, this was tested with a library of synthetic substrates and this activity is unsure in vivo (PubMed:19088067).
  Evidence for the pathway: experimental (PMID:39775168, PMID:19088067)
Member: Protein O-glucosyltransferase 1, gene POGLUT1, UniProt Q8NBL1, EC 2.4.1.376, 2.4.2.63
  L-seryl-[EGF-like domain protein] + UDP-alpha-D-xylose = 3-O-(beta-D-xylosyl)-L-seryl-[EGF-like domain protein] + UDP + H(+) [RHEA:62016] PMID:21081508, PMID:28775322
  L-seryl-[EGF-like domain protein] + UDP-alpha-D-glucose = 3-O-(beta-D-glucosyl)-L-seryl-[EGF-like domain protein] + UDP + H(+) [RHEA:58116] PMID:21490058, PMID:21949356
  Location: Endoplasmic reticulum lumen
  Function: Dual specificity glycosyltransferase that catalyzes the transfer of glucose and xylose from UDP-glucose and UDP-xylose, respectively, to a serine residue found in the consensus sequence of C-X-S-X-P-C (PubMed:21081508, PubMed:21490058, PubMed:21949356, PubMed:27807076, PubMed:28775322). Specifically targets extracellular EGF repeats of protein such as CRB2, F7, F9 and NOTCH2 (PubMed:21081508, PubMed:21490058, PubMed:21949356, PubMed:27807076, PubMed:28775322). Acts as a positive regulator of Notch signaling by mediating O-glucosylation of Notch, leading to regulate muscle development (PubMed:27807076). Notch glucosylation does not affect Notch ligand binding (PubMed:21490058). Required during early development to promote gastrulation: acts by mediating O-glucosylation of CRB2, which is required for CRB2 localization to the cell membrane (By similarity).
  Evidence for the pathway: experimental (PMID:21081508, PMID:21490058, PMID:21949356, PMID:28775322)
Member: Protein O-glucosyltransferase 2, gene POGLUT2, UniProt Q6UW63, EC 2.4.1.-, 2.4.2.-
  L-seryl-[EGF-like domain protein] + UDP-alpha-D-glucose = 3-O-(beta-D-glucosyl)-L-seryl-[EGF-like domain protein] + UDP + H(+) [RHEA:58116] PMID:30127001
  L-seryl-[EGF-like domain protein] + UDP-alpha-D-xylose = 3-O-(beta-D-xylosyl)-L-seryl-[EGF-like domain protein] + UDP + H(+) [RHEA:62016] PMID:30127001
  Location: Endoplasmic reticulum lumen
  Function: Protein glucosyltransferase that catalyzes the transfer of glucose from UDP-glucose to a serine residue within the consensus sequence peptide C-X-N-T-X-G-S-F-X-C (PubMed:30127001). Can also catalyze the transfer of xylose from UDP-xylose but less efficiently (PubMed:30127001). Specifically targets extracellular EGF repeats of proteins such as NOTCH1, NOTCH3, FBN1, FBN2 and LTBP1 (PubMed:30127001, PubMed:34411563). May regulate the transport of NOTCH1 and NOTCH3 to the plasma membrane and thereby the Notch signaling pathway (PubMed:30127001).
  Evidence for the pathway: experimental (PMID:30127001)
Member: Protein O-glucosyltransferase 3, gene POGLUT3, UniProt Q7Z4H8, EC 2.4.1.-, 2.4.2.-
  L-seryl-[EGF-like domain protein] + UDP-alpha-D-glucose = 3-O-(beta-D-glucosyl)-L-seryl-[EGF-like domain protein] + UDP + H(+) [RHEA:58116] PMID:30127001
  L-seryl-[EGF-like domain protein] + UDP-alpha-D-xylose = 3-O-(beta-D-xylosyl)-L-seryl-[EGF-like domain protein] + UDP + H(+) [RHEA:62016] PMID:30127001
  Location: Endoplasmic reticulum lumen
  Evidence for the pathway: experimental (PMID:30127001)
Member: Protein O-linked-mannose beta-1,2-N-acetylglucosaminyltransferase 1, gene POMGNT1, UniProt Q8WZA1, EC 2.4.1.-
  3-O-(alpha-D-mannosyl)-L-threonyl-[protein] + UDP-N-acetyl-alpha-D-glucosamine = 3-O-(N-acetyl-beta-D-glucosaminyl-(1->2)-alpha-D-mannosyl)-L-threonyl-[protein] + UDP + H(+) [RHEA:54128] PMID:11709191, PMID:11742540, PMID:12788071, PMID:26908613, PMID:27391550, PMID:27493216, PMID:28512129
  Cofactors: Mn(2+)
  Location: Golgi apparatus membrane; Single-pass type II membrane protein
  Function: Participates in O-mannosyl glycosylation by catalyzing the addition of N-acetylglucosamine to O-linked mannose on glycoproteins (PubMed:11709191, PubMed:27493216, PubMed:28512129). Catalyzes the synthesis of the GlcNAc(beta1-2)Man(alpha1-)O-Ser/Thr moiety on alpha-dystroglycan and other O-mannosylated proteins, providing the necessary basis for the addition of further carbohydrate moieties (PubMed:11709191, PubMed:27493216). Is specific for alpha linked terminal mannose and does not have MGAT3, MGAT4, MGAT5, MGAT7 or MGAT8 activity.
  Evidence for the pathway: experimental (PMID:11709191, PMID:11742540, PMID:26908613, PMID:27391550, PMID:27493216)
Member: Protein O-linked-mannose beta-1,4-N-acetylglucosaminyltransferase 2, gene POMGNT2, UniProt Q8NAT1, EC 2.4.1.312
  3-O-(alpha-D-mannosyl)-L-threonyl-[protein] + UDP-N-acetyl-alpha-D-glucosamine = 3-O-(N-acetyl-beta-D-glucosaminyl-(1->4)-alpha-D-mannosyl)-L-threonyl-[protein] + UDP + H(+) [RHEA:37663] PMID:23929950, PMID:27066570
  Location: Endoplasmic reticulum membrane; Single-pass type II membrane protein
  Function: O-linked mannose beta-1,4-N-acetylglucosaminyltransferase that transfers UDP-N-acetyl-D-glucosamine to the 4-position of the mannose to generate N-acetyl-D-glucosamine-beta-1,4-O-D-mannosylprotein. Involved in the biosynthesis of the phosphorylated O-mannosyl trisaccharide (N-acetylgalactosamine-beta-3-N-acetylglucosamine-beta-4-(phosphate-6-)mannose), a carbohydrate structure present in alpha-dystroglycan (DAG1), which is required for binding laminin G-like domain-containing extracellular proteins with high affinity.
  Evidence for the pathway: experimental (PMID:23929950)
Member: Protein O-mannosyl-transferase 1, gene POMT1, UniProt Q9Y6A1, EC 2.4.1.109
  a di-trans,poly-cis-dolichyl beta-D-mannosyl phosphate + L-seryl-[protein] = 3-O-(alpha-D-mannosyl)-L-seryl-[protein] + a di-trans,poly-cis-dolichyl phosphate + H(+) [RHEA:17377] PMID:14699049, PMID:28512129
  a di-trans,poly-cis-dolichyl beta-D-mannosyl phosphate + L-threonyl-[protein] = 3-O-(alpha-D-mannosyl)-L-threonyl-[protein] + a di-trans,poly-cis-dolichyl phosphate + H(+) [RHEA:53396] PMID:14699049, PMID:28512129
  Regulation: Slightly activated by Mg(2+) and inhibited by both Ca(+) and Mn(2+). EDTA ha no effect on activity in vitro.
  Location: Endoplasmic reticulum membrane; Multi-pass membrane protein
  Function: Transfers mannosyl residues to the hydroxyl group of serine or threonine residues. Coexpression of both POMT1 and POMT2 is necessary for enzyme activity, expression of either POMT1 or POMT2 alone is insufficient (PubMed:12369018, PubMed:14699049, PubMed:28512129). Essentially dedicated to O-mannosylation of alpha-DAG1 and few other proteins but not of cadherins and protocaherins (PubMed:28512129).
Member: Protein O-mannosyl-transferase 2, gene POMT2, UniProt Q9UKY4, EC 2.4.1.109
  a di-trans,poly-cis-dolichyl beta-D-mannosyl phosphate + L-seryl-[protein] = 3-O-(alpha-D-mannosyl)-L-seryl-[protein] + a di-trans,poly-cis-dolichyl phosphate + H(+) [RHEA:17377] PMID:14699049, PMID:28512129
  a di-trans,poly-cis-dolichyl beta-D-mannosyl phosphate + L-threonyl-[protein] = 3-O-(alpha-D-mannosyl)-L-threonyl-[protein] + a di-trans,poly-cis-dolichyl phosphate + H(+) [RHEA:53396] PMID:14699049, PMID:28512129
  Regulation: Slightly activated by Mg(2+) and inhibited by both Ca(+) and Mn(2+). EDTA ha no effect on activity in vitro.
  Location: Endoplasmic reticulum membrane; Multi-pass membrane protein
  Function: Transfers mannosyl residues to the hydroxyl group of serine or threonine residues. Coexpression of both POMT1 and POMT2 is necessary for enzyme activity, expression of either POMT1 or POMT2 alone is insufficient (PubMed:14699049, PubMed:28512129). Essentially dedicated to O-mannosylation of alpha-DAG1 and few other proteins but not of cadherins and protocaherins (PubMed:28512129).
Member: Man(5)GlcNAc(2)-PP-dolichol translocation protein RFT1, gene RFT1, UniProt Q96AA3
  Location: Endoplasmic reticulum membrane; Multi-pass membrane protein
  Function: Intramembrane glycolipid transporter that operates in the biosynthetic pathway of dolichol-linked oligosaccharides, the glycan precursors employed in protein asparagine (N)-glycosylation. The sequential addition of sugars to dolichol pyrophosphate produces dolichol-linked oligosaccharides containing fourteen sugars, including two GlcNAcs, nine mannoses and three glucoses. Once assembled, the oligosaccharide is transferred from the lipid to nascent proteins by oligosaccharyltransferases. The assembly of dolichol-linked oligosaccharides begins on the cytosolic side of the endoplasmic reticulum membrane and finishes in its lumen. RFT1 could mediate the translocation of the cytosolically oriented intermediate DolPP-GlcNAc2Man5, produced by ALG11, into the ER lumen where dolichol-linked oligosaccharides assembly continues (PubMed:18313027, PubMed:19701946). However, the intramembrane lipid transporter activity could not be confirmed in vitro (By similarity).
  Evidence for the pathway: experimental (PMID:18313027)
Member: Dolichyl-diphosphooligosaccharide--protein glycosyltransferase subunit 1, gene RPN1, UniProt P04843
  Location: Endoplasmic reticulum membrane; Single-pass type I membrane protein. Melanosome
  Function: Subunit of the oligosaccharyl transferase (OST) complex that catalyzes the initial transfer of a defined glycan (Glc(3)Man(9)GlcNAc(2) in eukaryotes) from the lipid carrier dolichol-pyrophosphate to an asparagine residue within an Asn-Xaa-Ser/Thr consensus motif in nascent polypeptide chains, the first step in protein N-glycosylation (PubMed:31831667). N-glycosylation occurs cotranslationally and the complex associates with the Sec61 complex at the channel-forming translocon complex that mediates protein translocation across the endoplasmic reticulum (ER). All subunits are required for a maximal enzyme activity (By similarity).
  Evidence for the pathway: experimental (PMID:31831667)
Member: Dolichyl-diphosphooligosaccharide--protein glycosyltransferase subunit 2, gene RPN2, UniProt P04844
  Location: Endoplasmic reticulum. Endoplasmic reticulum membrane; Multi-pass membrane protein
  Function: Subunit of the oligosaccharyl transferase (OST) complex that catalyzes the initial transfer of a defined glycan (Glc(3)Man(9)GlcNAc(2) in eukaryotes) from the lipid carrier dolichol-pyrophosphate to an asparagine residue within an Asn-Xaa-Ser/Thr consensus motif in nascent polypeptide chains, the first step in protein N-glycosylation (PubMed:31831667). N-glycosylation occurs cotranslationally and the complex associates with the Sec61 complex at the channel-forming translocon complex that mediates protein translocation across the endoplasmic reticulum (ER). All subunits are required for a maximal enzyme activity.
  Evidence for the pathway: experimental (PMID:31831667)
Member: Ribitol-5-phosphate xylosyltransferase 1, gene RXYLT1, UniProt Q9Y2B1, EC 2.4.2.61
  3-O-[Rib-ol-P-Rib-ol-P-3-beta-D-GalNAc-(1->3)-beta-D-GlcNAc-(1->4)-(O-6-P-alpha-D-Man)]-Thr-[protein] + UDP-alpha-D-xylose => 3-O-[beta-D-Xyl-(1->4)-Rib-ol-P-Rib-ol-P-3-beta-D-GalNAc-(1->3)-beta-D-GlcNAc-(1->4)-(O-6-P-alpha-D-Man)]-Thr-[protein] + UDP + H(+) [RHEA:57880] PMID:27130732, PMID:27733679, PMID:29477842
  Location: Golgi apparatus membrane; Single-pass type II membrane protein
  Evidence for the pathway: experimental (PMID:25279699, PMID:27130732, PMID:27733679, PMID:29477842)
Member: Polyprenal reductase, gene SRD5A3, UniProt Q9H8P0, EC 1.3.1.94, 1.3.1.22
  a di-trans,poly-cis-polyprenal + NADPH + H(+) => a di-trans,poly-cis-dolichal + NADP(+) [RHEA:80727] PMID:38821050
  a 3-oxo-Delta(4)-steroid + NADPH + H(+) => a 3-oxo-5alpha-steroid + NADP(+) [RHEA:54384] PMID:26855069
  5alpha-androstan-3,17-dione + NADP(+) => androst-4-ene-3,17-dione + NADPH + H(+) [RHEA:50816] PMID:26855069
  testosterone + NADPH + H(+) => 17beta-hydroxy-5alpha-androstan-3-one + NADP(+) [RHEA:50820] PMID:26855069
  Location: Endoplasmic reticulum membrane; Multi-pass membrane protein
  Function: Plays a key role in early steps of protein N-linked glycosylation by being involved in the conversion of polyprenol into dolichol (PubMed:20637498, PubMed:38821050). Acts as a polyprenal reductase that mediates the reduction of polyprenal into dolichal in a NADP-dependent mechanism (PubMed:38821050). Dolichols are required for the synthesis of dolichol-linked monosaccharides and the oligosaccharide precursor used for N-glycosylation (PubMed:20637498, PubMed:38821050). Also able to convert testosterone (T) into 5-alpha-dihydrotestosterone (DHT) (PubMed:17986282, PubMed:26855069).
  Evidence for the pathway: experimental (PMID:20637498, PMID:38821050)
Member: CMP-N-acetylneuraminate-beta-galactosamide-alpha-2,3-sialyltransferase 1, gene ST3GAL1, UniProt Q11201, EC 2.4.3.4, 2.4.3.2
  a beta-D-galactosyl-(1->3)-N-acetyl-alpha-D-galactosaminyl derivative + CMP-N-acetyl-beta-neuraminate => an N-acetyl-alpha-neuraminyl-(2->3)-beta-D-galactosyl-(1->3)-N-acetyl-alpha-D-galactosaminyl derivative + CMP + H(+) [RHEA:21616] PMID:31784620, PMID:8027041
  a ganglioside GM1 + CMP-N-acetyl-beta-neuraminate => a ganglioside GD1a + CMP + H(+) [RHEA:48260] PMID:8027041
  a ganglioside GM1 (d18:1(4E)) + CMP-N-acetyl-beta-neuraminate => a ganglioside GD1a (d18:1(4E)) + CMP + H(+) [RHEA:18021] PMID:8027041
  ganglioside GM1 (d18:1(4E)/18:0) + CMP-N-acetyl-beta-neuraminate => ganglioside GD1a (18:1(4E)/18:0) + CMP + H(+) [RHEA:48248]
  a ganglioside GA1 + CMP-N-acetyl-beta-neuraminate => a ganglioside GM1b + CMP + H(+) [RHEA:48244] PMID:8027041
  a ganglioside GA1 (d18:1(4E)) + CMP-N-acetyl-beta-neuraminate => a ganglioside GM1b (d18:1(4E)) + CMP + H(+) [RHEA:47560]
  a ganglioside GD1b + CMP-N-acetyl-beta-neuraminate => a ganglioside GT1b + CMP + H(+) [RHEA:48240]
  a 3-O-[beta-D-galactosyl-(1->3)-N-acetyl-alpha-D-galactosaminyl]-L-threonyl-[protein] + CMP-N-acetyl-beta-neuraminate => a 3-O-[N-acetyl-alpha-neuraminyl-(2->3)-beta-D-galactosyl-(1->3)-N-acetyl-alpha-D-galactosaminyl]-L-threonyl-[protein] + CMP + H(+) [RHEA:56208] PMID:31719620
  a 3-O-[beta-D-galactosyl-(1->3)-N-acetyl-alpha-D-galactosaminyl]-L-seryl-[protein] + CMP-N-acetyl-beta-neuraminate => a 3-O-[N-acetyl-alpha-neuraminyl-(2->3)-beta-D-galactosyl-(1->3)-N-acetyl-alpha-D-galactosaminyl]-L-seryl-[protein] + CMP + H(+) [RHEA:56204] PMID:31719620
  Location: Golgi apparatus, Golgi stack membrane; Single-pass type II membrane protein. Golgi apparatus, trans-Golgi network membrane; Single-pass type II membrane protein. Secreted
  Function: A beta-galactoside alpha2->3 sialyltransferase involved in terminal sialylation of glycoproteins and glycolipids (PubMed:31784620, PubMed:8027041). Catalyzes the transfer of sialic acid (N-acetyl-neuraminic acid; Neu5Ac) from the nucleotide sugar donor CMP-Neu5Ac onto acceptor Galbeta-(1->3)-GalNAc-terminated glycoconjugates through an alpha2-3 linkage (PubMed:31784620, PubMed:8027041, PubMed:31719620). Adds sialic acid to the core 1 O-glycan, Galbeta-(1->3)-GalNAc-O-Ser/Thr, which is a major structure of mucin-type O-glycans. As part of a homeostatic mechanism that regulates CD8-positive T cell numbers, sialylates core 1 O-glycans of T cell glycoproteins, SPN/CD43 and PTPRC/CD45. Prevents premature apoptosis of thymic CD8-positive T cells prior to peripheral emigration, whereas in the secondary lymphoid organs controls the survival of CD8-positive memory T cells generated following a successful immune response (By similarity). Transfers sialic acid to asialofetuin, presumably onto Galbeta-(1->3)-GalNAc-O-Ser (By similarity). Sialylates GM1a, GA1 and GD1b gangliosides to form GD1a, GM1b and GT1b, respectively (By similarity) (PubMed:8027041).
  Evidence for the pathway: curator inference (PMID:8027041)
Member: CMP-N-acetylneuraminate-beta-galactosamide-alpha-2,3-sialyltransferase 2, gene ST3GAL2, UniProt Q16842, EC 2.4.3.4, 2.4.3.2
  a beta-D-galactosyl-(1->3)-N-acetyl-alpha-D-galactosaminyl derivative + CMP-N-acetyl-beta-neuraminate => an N-acetyl-alpha-neuraminyl-(2->3)-beta-D-galactosyl-(1->3)-N-acetyl-alpha-D-galactosaminyl derivative + CMP + H(+) [RHEA:21616] PMID:25916169, PMID:9266697
  a ganglioside GM1 + CMP-N-acetyl-beta-neuraminate => a ganglioside GD1a + CMP + H(+) [RHEA:48260] PMID:9266697
  a ganglioside GM1 (d18:1(4E)) + CMP-N-acetyl-beta-neuraminate => a ganglioside GD1a (d18:1(4E)) + CMP + H(+) [RHEA:18021] PMID:8920913, PMID:9266697
  ganglioside GM1 (d18:1(4E)/18:0) + CMP-N-acetyl-beta-neuraminate => ganglioside GD1a (18:1(4E)/18:0) + CMP + H(+) [RHEA:48248] PMID:8920913
  a ganglioside GA1 + CMP-N-acetyl-beta-neuraminate => a ganglioside GM1b + CMP + H(+) [RHEA:48244] PMID:8920913, PMID:9266697
  a ganglioside GA1 (d18:1(4E)) + CMP-N-acetyl-beta-neuraminate => a ganglioside GM1b (d18:1(4E)) + CMP + H(+) [RHEA:47560] PMID:8920913, PMID:9266697
  a ganglioside GD1b + CMP-N-acetyl-beta-neuraminate => a ganglioside GT1b + CMP + H(+) [RHEA:48240] PMID:9266697
  a ganglioside GD1b (d18:1(4E)) + CMP-N-acetyl-beta-neuraminate => a ganglioside GT1b (d18:1(4E)) + CMP + H(+) [RHEA:47572] PMID:9266697
  a globoside GalGb4Cer + CMP-N-acetyl-beta-neuraminate => a globoside MSGG + CMP + H(+) [RHEA:65372] PMID:12716912
  Location: Golgi apparatus, Golgi stack membrane; Single-pass type II membrane protein. Secreted
  Function: A beta-galactoside alpha2-3 sialyltransferase primarily involved in terminal sialylation of ganglio and globo series glycolipids (PubMed:8920913, PubMed:9266697). Catalyzes the transfer of sialic acid (N-acetyl-neuraminic acid; Neu5Ac) from the nucleotide sugar donor CMP-Neu5Ac onto acceptor Galbeta-(1->3)-GalNAc-terminated glycoconjugates through an alpha2-3 linkage (PubMed:25916169, PubMed:8920913, PubMed:9266697). Sialylates GM1/GM1a, GA1/asialo-GM1 and GD1b gangliosides to form GD1a, GM1b and GT1b, respectively (PubMed:8920913, PubMed:9266697). Together with ST3GAL3, primarily responsible for biosynthesis of brain GD1a and GT1b that function as ligands for myelin-associated glycoprotein MAG on axons, regulating MAG expression and axonal myelin stability and regeneration (By similarity). Via GT1b regulates TLR2 signaling in spinal cord microglia in response to nerve injury (By similarity). Responsible for the sialylation of the pluripotent stem cell- and cancer stem cell-associated antigen SSEA3, forming SSEA4 (PubMed:12716912). Sialylates with low efficiency asialofetuin, presumably onto O-glycosidically linked Galbeta-(1->3)-GalNAc-O-Ser (PubMed:25916169, PubMed:9266697).
  Evidence for the pathway: curator inference (PMID:9266697)
Member: CMP-N-acetylneuraminate-beta-1,4-galactoside alpha-2,3-sialyltransferase, gene ST3GAL3, UniProt Q11203, EC 2.4.3.6
  a beta-D-galactosyl-(1->4)-N-acetyl-beta-D-glucosaminyl derivative + CMP-N-acetyl-beta-neuraminate = an N-acetyl-alpha-neuraminyl-(2->3)-beta-D-galactosyl-(1->4)-N-acetyl-beta-D-glucosaminyl derivative + CMP + H(+) [RHEA:52316]
  Location: Golgi apparatus, Golgi stack membrane; Single-pass type II membrane protein. Secreted

Pathway: protein glycosylation (protein modification) in Homo sapiens (Human). (part 5 of 6)
